enviPath rule Arylphosphotriester + Arylphosphodiester + Arylphosphoester > Phenol derivative + Phosphodiester + Phenol derivative + Phosphoester + Phenol derivative: [#8:1][P:4]([#8:6])(=[O:5])[#8:2]-[c:7]:[c:8]>>[#8:2]-[c:7]:[c:8].[#8:1][P:4]([#8:6])([#8])=[O:5]

[#8:1][P:4]([#8:6])(=[O:5])[#8:2]-[c:7]:[c:8]
[#8:2]-[c:7]:[c:8].[#8:1][P:4]([#8:6])([#8])=[O:5]